Probable ATP-dependent RNA helicase DHX40 (gene DHX40, UniProt Q8IX18, HMDBP11703, locus 17q23.1); also called DEAH box protein 40, Protein PAD

Organism: Homo sapiens
EC: 3.6.4.13
Specific function: Probable ATP-dependent RNA helicase (By similarity).

Associated metabolites
Adenosine triphosphate; Water; ADP; Phosphate

Gene Ontology
Molecular function: ATP-dependent helicase activity; nucleic acid binding; ATP binding